pik3cd (ZFIN:ZDB-GENE-040426-1128)
Organism: Danio rerio
Type: Gene Ontology causal activity model

Annotated activities:
- pik3cd acts causally upstream of or within regulation of collateral sprouting in absence of injury [mutant phenotype: PMID 24218155]